MNXR187165: ribonuclease P

Reaction: tRNA-fragment + an uncharged tRNA = a tRNA precursor with a 5' extension + H2O
Not balanced or not checked.
Compounds:
- tRNA-fragment (MNXM1101065; seedM:cpd36693)
- an uncharged tRNA (MNXM7850; metacycM:tRNAs), C28H34N11O21P3*, charge -3, SMILES [*]OP(=O)([O-])OC[C@H]1O[C@@H](N2C=CC(N)=NC2=O)[C@H](O)[C@@H]1OP(=O)([O-])OC[C@H]1O[C@@H](N2C=CC(N)=NC2=O)[C@H](O)[C@@H]1OP(=O)([O-])OC[C@H]1O[C@@H](N2C=NC3=C(N)N=CN=C32)[C@H](O)[C@@H]1O
- a tRNA precursor with a 5' extension (MNXM7207; metacycM:CPD0-2354)
- H2O (WATER; mnx:WATER), H2O, charge 0, SMILES [H]O[H]
EC numbers: 3.1.26.5 (ribonuclease P)

The same reaction in each source database:
- ModelSEED rxn46933: H2O + CPD0-2354 = tRNAs + tRNA-fragment
